Human respriatory syncytial virus (hRSV) recognition by airways epithelial cells: upon infection, different hRSV components activate pattern recognition receptors (PRRs)
Induction of protective effector immunity to prevent pathogenesis caused by the respiratory syncytial virus. Implications on therapy and vaccine design. Janyra A Espinoza, et al. Immunology. 2014 Sep;143(1):1-12. PMC4137950, F1

Human respriatory syncytial virus (hRSV) recognition by airways epithelial cells: upon infection, different hRSV components activate pattern recognition receptors (PRRs). Toll-like receptors (TLRs) are crucial in the hRSV recognition and the triggering of innate immune response against this pathogen; TLR2 and TLR4, expressed in the cell surface, and TLR3 and TLR7, present in cytoplasmatic endosomes, are activated in response to hRSV and promote the secretion of pro-inflammatory cytokines, such as interleukin-8 (IL-8), IL-1β and IL-6 through the nuclear factor-κB (NF-κB) and interferon regulatory factor 3 (IRF3) pathway. Also retinoic acid-inducible gene (RIG-1) and nucleotide-binding oligomerization domain (NOD2), which belong to RIG-I-like receptors (RLRs) and NOD-1-like receptors (NLRs), respectively, participate in the recognition of viral RNA associated with mitochondrial anti-viral signalling (MAVS) in the mitochondrial membrane in the cytoplasm leading to activation of NF-κB and IRF3.

Text mining of the figure suggests these Homo sapiens genes: TLR2, TLR4, CD14, MYD88, TLR3, TLR7, NOD2, MAVS, IRF3, IL1B, CXCL10, CCL5
